2-tetradecylglycidic acid
organism not stated, Comparative Toxicogenomics Database, MeSH C021756

2-tetradecylglycidic acid results in decreased activity of protein:
- CPT1B (PMID 10424880)
